Organism: Mus musculus
Source: PhosphoSitePlus regulatory sites

Modified sites with a known effect (1):
- T478 phosphorylation: GASQSDKtPEELFHP | function: protein degradation; molecular association, regulation; ubiquitination | process: apoptosis, inhibited | protein binding: TRIM21 (induced) | PMID 35483524

Protein: Slc2a1 (solute carrier family 2 (facilitated glucose transporter), member 1)
Protein type: Membrane protein, integral; Membrane protein, multi-pass; Transporter; Transporter, SLC family
UniProt: P17809
